Relations of Homo sapiens SNTG2 in Comparative Toxicogenomics Database, through Pathway Commons

SNTG2 is affected by 4,4'-sulfonyldiphenol [PMID 31601247]; Arsenic [PMID 25304211]; N-Nitrosopyrrolidine [PMID 32234424]; O-methyleugenol [PMID 32234424]; aflatoxin B1 [PMID 30157460, 32234424]; arsenite(3-) [PMID 23974009]; benzo[a]pyrene [PMID 27901495]; benzo[e]pyrene [PMID 30157460]; bisphenol A [PMID 31601247]; bisphenol F [PMID 31601247]; cadmium atom [PMID 31738976]; copper(II) sulfate [PMID 19549813]; folic acid [PMID 21867686]; fulvestrant [PMID 31601247]; methapyrilene [PMID 30157460]; methotrexate [PMID 24449571]; metolachlor [PMID 34516295]; nickel atom [PMID 25583101]; rotenone [PMID 29955902]; trichostatin A [PMID 24935251].